Ortholog: carbohydrate 4-sulfotransferase 9
KEGG ortholog K09673
Symbol: CHST9
EC: 2.8.2.-

[Pathways]
- Various types of N-glycan biosynthesis (map00513)
- Metabolic pathways (map01100)

[Functional classification]
- KEGG Orthology (KO) > Brite Hierarchies > Protein families: metabolism > Glycosyltransferases
- Glycosyltransferases > Unclassified > Sulfotransferases

[Genes in model organisms]
- Homo sapiens (human): CHST9
- Mus musculus (house mouse): Chst9
- Rattus norvegicus (rat): Chst9

[Cross-references]
- GO: 0001537

[References]
- Hiraoka N et al. Molecular cloning and expression of two distinct human N-acetylgalactosamine 4-O-sulfotransferases that transfer sulfate to GalNAc beta 1-->4GlcNAc beta 1-->R in both N- and O-glycans. Glycobiology 11:495-504 (2001) doi:10.1093/glycob/11.6.495
